# inhibitor M9 [PMID: 38236416]
Type: synthetic organic

Targets:
- epoxide hydrolase 2 [Ephx2] (inhibitor, inhibition; pIC50 9.1; mouse; PMID 38236416)
- epoxide hydrolase 2 [EPHX2] (inhibitor, inhibition; pIC50 8.7; human; PMID 38236416)
- histone deacetylase 3 [HDAC3] (inhibitor, inhibition; pIC50 7.3; human; PMID 38236416)
- histone deacetylase 6 [HDAC6] (inhibitor, inhibition; pIC50 8.3; human; PMID 38236416)